MNXR143277: Phosphatidylglycerol phosphate phosphatase (Saureus)

Reaction: Phosphatidylglycerol (Saureus) (MNXM91683) + 50 phosphate (MNXM9) = Phosphatidylglycerophosphate (Saureus) (MNXM92565) + 50 H2O (WATER)
Not balanced or not checked.

The same reaction in each source database:
- BiGG PGPP_SA (Phosphatidylglycerol phosphate phosphatase (Saureus)): Phosphate + 0.02 Phosphatidylglycerol (Saureus) = H2O H2O + 0.02 Phosphatidylglycerophosphate (Saureus)
- ModelSEED rxn10874 (Phosphatidylglycerol phosphate phosphatase (Saureus); PGPP_SA): H2O + 0.02 Phosphatidylglycerophosphate (Saureus) = Phosphate + 0.02 Phosphatidylglycerol (Saureus)
